Peptidoglycan biosynthesis in Streptococcus pneumoniae (strain ATCC BAA-255 / R6)

Class: Cell wall biogenesis

Member: D-alanine--D-alanine ligase, gene ddl (spr1515), UniProt Q8DNV5, EC 6.3.2.4
  2 D-alanine + ATP = D-alanyl-D-alanine + ADP + phosphate + H(+) [RHEA:11224]
  Cofactors: Mg(2+), Mn(2+)
  Location: Cytoplasm
  Function: Cell wall formation.
  Evidence for the pathway: by sequence model
Member: Lipid II isoglutaminyl synthase (glutamine-hydrolyzing) subunit GatD, gene gatD (spr1444), UniProt Q8DNZ8, EC 6.3.5.13, 3.5.1.2
  beta-D-GlcNAc-(1->4)-Mur2Ac(oyl-L-Ala-gamma-D-Glu-L-Lys-D-Ala-D-Ala)-di-trans,octa-cis-undecaprenyl diphosphate + L-glutamine + ATP + H2O = beta-D-GlcNAc-(1->4)-Mur2Ac(oyl-L-Ala-D-isoglutaminyl-L-Lys-D-Ala-D-Ala)-di-trans,octa-cis-undecaprenyl diphosphate + L-glutamate + ADP + phosphate + H(+) [RHEA:57928] PMID:24044435, PMID:30093673
  L-glutamine + H2O = L-glutamate + NH4(+) [RHEA:15889] PMID:30093673
  Function: The lipid II isoglutaminyl synthase complex catalyzes the formation of alpha-D-isoglutamine in the cell wall lipid II stem peptide (PubMed:24044435, PubMed:30093673). The GatD subunit catalyzes the hydrolysis of glutamine to glutamate and ammonia. The resulting ammonia molecule is channeled to the active site of MurT (PubMed:30093673).
  Evidence for the pathway: experimental (PMID:24044435)
Member: Phospho-N-acetylmuramoyl-pentapeptide-transferase, gene mraY (spr0305), UniProt Q8DR69, EC 2.7.8.13
  UDP-N-acetyl-alpha-D-muramoyl-L-alanyl-gamma-D-glutamyl-L-lysyl-D-alanyl-D-alanine + di-trans,octa-cis-undecaprenyl phosphate = Mur2Ac(oyl-L-Ala-gamma-D-Glu-L-Lys-D-Ala-D-Ala)-di-trans,octa-cis-undecaprenyl diphosphate + UMP [RHEA:21920]
  Cofactors: Mg(2+)
  Location: Cell membrane; Multi-pass membrane protein
  Evidence for the pathway: by sequence model
Member: UDP-N-acetylglucosamine 1-carboxyvinyltransferase 1, gene murA1 (spr1781), UniProt Q8DNE8, EC 2.5.1.7
  phosphoenolpyruvate + UDP-N-acetyl-alpha-D-glucosamine = UDP-N-acetyl-3-O-(1-carboxyvinyl)-alpha-D-glucosamine + phosphate [RHEA:18681]
  Location: Cytoplasm
  Evidence for the pathway: by sequence model
Member: UDP-N-acetylglucosamine 1-carboxyvinyltransferase 2, gene murA2 (spr0989), UniProt Q8DPV4, EC 2.5.1.7
  phosphoenolpyruvate + UDP-N-acetyl-alpha-D-glucosamine = UDP-N-acetyl-3-O-(1-carboxyvinyl)-alpha-D-glucosamine + phosphate [RHEA:18681]
  Location: Cytoplasm
  Function: Cell wall formation. Adds enolpyruvyl to UDP-N-acetylglucosamine.
  Evidence for the pathway: by sequence model
Member: UDP-N-acetylenolpyruvoylglucosamine reductase, gene murB (spr1247), UniProt P65467, EC 1.3.1.98
  UDP-N-acetyl-alpha-D-muramate + NADP(+) = UDP-N-acetyl-3-O-(1-carboxyvinyl)-alpha-D-glucosamine + NADPH + H(+) [RHEA:12248]
  Cofactors: FAD
  Location: Cytoplasm
  Evidence for the pathway: by sequence model
Member: UDP-N-acetylmuramate--L-alanine ligase, gene murC (spr1373), UniProt Q8DP40, EC 6.3.2.8
  UDP-N-acetyl-alpha-D-muramate + L-alanine + ATP = UDP-N-acetyl-alpha-D-muramoyl-L-alanine + ADP + phosphate + H(+) [RHEA:23372]
  Location: Cytoplasm
  Evidence for the pathway: by sequence model
Member: UDP-N-acetylmuramoylalanine--D-glutamate ligase, gene murD (spr0603), UniProt Q8DQM2, EC 6.3.2.9
  UDP-N-acetyl-alpha-D-muramoyl-L-alanine + D-glutamate + ATP = UDP-N-acetyl-alpha-D-muramoyl-L-alanyl-D-glutamate + ADP + phosphate + H(+) [RHEA:16429]
  Location: Cytoplasm
  Function: Cell wall formation. Catalyzes the addition of glutamate to the nucleotide precursor UDP-N-acetylmuramoyl-L-alanine (UMA).
  Evidence for the pathway: by sequence model
Member: UDP-N-acetylmuramoyl-L-alanyl-D-glutamate--L-lysine ligase, gene murE (spr1384), UniProt Q8CWQ5, EC 6.3.2.7
  UDP-N-acetyl-alpha-D-muramoyl-L-alanyl-D-glutamate + L-lysine + ATP = UDP-N-acetyl-alpha-D-muramoyl-L-alanyl-gamma-D-glutamyl-L-lysine + ADP + phosphate + H(+) [RHEA:17969]
  Location: Cytoplasm
  Function: Catalyzes the addition of L-lysine to the nucleotide precursor UDP-N-acetylmuramoyl-L-alanyl-D-glutamate (UMAG) in the biosynthesis of bacterial cell-wall peptidoglycan.
  Evidence for the pathway: by sequence model
Member: UDP-N-acetylglucosamine--N-acetylmuramyl-(pentapeptide) pyrophosphoryl-undecaprenol N-acetylglucosamine transferase, gene murG (spr0604), UniProt Q8DQM1, EC 2.4.1.227
  Mur2Ac(oyl-L-Ala-gamma-D-Glu-L-Lys-D-Ala-D-Ala)-di-trans,octa-cis-undecaprenyl diphosphate + UDP-N-acetyl-alpha-D-glucosamine = beta-D-GlcNAc-(1->4)-Mur2Ac(oyl-L-Ala-gamma-D-Glu-L-Lys-D-Ala-D-Ala)-di-trans,octa-cis-undecaprenyl diphosphate + UDP + H(+) [RHEA:23192]
  Location: Cell membrane; Peripheral membrane protein; Cytoplasmic side
  Function: Cell wall formation. Catalyzes the transfer of a GlcNAc subunit on undecaprenyl-pyrophosphoryl-MurNAc-pentapeptide (lipid intermediate I) to form undecaprenyl-pyrophosphoryl-MurNAc-(pentapeptide)GlcNAc (lipid intermediate II).
  Evidence for the pathway: by sequence model
Member: Glutamate racemase, gene murI (spr1696), UniProt P63641, EC 5.1.1.3
  L-glutamate = D-glutamate [RHEA:12813]
  Evidence for the pathway: by sequence model
Member: Lipid II isoglutaminyl synthase (glutamine-hydrolyzing) subunit MurT, gene murT (spr1443), UniProt Q8DNZ9, EC 6.3.5.13
  beta-D-GlcNAc-(1->4)-Mur2Ac(oyl-L-Ala-gamma-D-Glu-L-Lys-D-Ala-D-Ala)-di-trans,octa-cis-undecaprenyl diphosphate + L-glutamine + ATP + H2O = beta-D-GlcNAc-(1->4)-Mur2Ac(oyl-L-Ala-D-isoglutaminyl-L-Lys-D-Ala-D-Ala)-di-trans,octa-cis-undecaprenyl diphosphate + L-glutamate + ADP + phosphate + H(+) [RHEA:57928] PMID:24044435, PMID:30093673
  beta-D-GlcNAc-(1->4)-Mur2Ac(oyl-L-Ala-gamma-D-Glu-L-Lys-D-Ala-D-Ala)-di-trans,octa-cis-undecaprenyl diphosphate + ATP = beta-D-GlcNAc-(1->4)-Mur2Ac(oyl-L-Ala-gamma-D-O-P-Glu-L-Lys-D-Ala-D-Ala)-di-trans,octa-cis-undecaprenyl diphosphate + ADP [RHEA:59488] PMID:30093673
  beta-D-GlcNAc-(1->4)-Mur2Ac(oyl-L-Ala-gamma-D-O-P-Glu-L-Lys-D-Ala-D-Ala)-di-trans,octa-cis-undecaprenyl diphosphate + NH4(+) = beta-D-GlcNAc-(1->4)-Mur2Ac(oyl-L-Ala-D-isoglutaminyl-L-Lys-D-Ala-D-Ala)-di-trans,octa-cis-undecaprenyl diphosphate + phosphate + H(+) [RHEA:57932] PMID:30093673
  Function: The lipid II isoglutaminyl synthase complex catalyzes the formation of alpha-D-isoglutamine in the cell wall lipid II stem peptide (PubMed:24044435, PubMed:30093673). The MurT subunit catalyzes the ATP-dependent amidation of D-glutamate residue of lipid II, converting it to an isoglutamine residue (PubMed:30093673).
  Evidence for the pathway: experimental (PMID:24044435)
Member: Penicillin-binding protein 2a, gene pbp2a (spr1823), UniProt Q8DNB6, EC 2.4.99.28, 3.4.16.4
  Preferential cleavage: (Ac)2-L-Lys-D-Ala-|-D-Ala. Also transpeptidation of peptidyl-alanyl moieties that are N-acyl substituents of D-alanine. PMID:10217767, PMID:22487093
  [GlcNAc-(1->4)-Mur2Ac(oyl-L-Ala-gamma-D-Glu-L-Lys-D-Ala-D-Ala)](n)-di-trans,octa-cis-undecaprenyl diphosphate + beta-D-GlcNAc-(1->4)-Mur2Ac(oyl-L-Ala-gamma-D-Glu-L-Lys-D-Ala-D-Ala)-di-trans,octa-cis-undecaprenyl diphosphate = [GlcNAc-(1->4)-Mur2Ac(oyl-L-Ala-gamma-D-Glu-L-Lys-D-Ala-D-Ala)](n+1)-di-trans,octa-cis-undecaprenyl diphosphate + di-trans,octa-cis-undecaprenyl diphosphate + H(+) [RHEA:23708] PMID:12867450, PMID:22487093
  Regulation: Optimal transglycosylase/glycosyltransferase (GT) activity in the presence of 30-40% dimethylsulfoxide and 0.002% Triton X-100. High GT activity in the presence of CHAPS, Triton X-100 and n-dodecyl-beta-D-maltopyranoside (DDM) detergents, and to a lesser extent in the presence of Cymal-5 (PubMed:22487093). GT activity is inhibited by moenomycin (PubMed:12867450, PubMed:22487093). 50% inhibition of the GT activity with 2.8 uM moenomycin. No effect on GT activity detected with 2.8 uM vancomycin, but complete inhibition with 28 uM vancomycin (PubMed:12867450). No GT activity in the presence of n-octyl-beta-D-glucopyranoside, Cymal-3 and Cymal-4 detergents (PubMed:22487093).
  Location: Cell membrane; Single-pass type II membrane protein. Secreted, cell wall
  Evidence for the pathway: curator inference
Member: Penicillin-binding protein 1A, gene pbpA (spr0329), UniProt Q8DR59, EC 2.4.99.28, 3.4.16.4
  [GlcNAc-(1->4)-Mur2Ac(oyl-L-Ala-gamma-D-Glu-L-Lys-D-Ala-D-Ala)](n)-di-trans,octa-cis-undecaprenyl diphosphate + beta-D-GlcNAc-(1->4)-Mur2Ac(oyl-L-Ala-gamma-D-Glu-L-Lys-D-Ala-D-Ala)-di-trans,octa-cis-undecaprenyl diphosphate = [GlcNAc-(1->4)-Mur2Ac(oyl-L-Ala-gamma-D-Glu-L-Lys-D-Ala-D-Ala)](n+1)-di-trans,octa-cis-undecaprenyl diphosphate + di-trans,octa-cis-undecaprenyl diphosphate + H(+) [RHEA:23708]
  Preferential cleavage: (Ac)2-L-Lys-D-Ala-|-D-Ala. Also transpeptidation of peptidyl-alanyl moieties that are N-acyl substituents of D-alanine.
  Location: Secreted
